MNXR109399: S-adenosyl-L-methionine:(R)-norreticuline N- methyltransferase

Reaction: S-adenosyl-L-homocysteine (MNXM1102167) + (R)-reticuline (MNXM1699) = S-adenosyl-L-methionine (MNXM1363767) + (R)-norreticuline (MNXM5391)
Mass and charge balanced.
Compounds:
- S-adenosyl-L-homocysteine (MNXM1102167; chebi:57856), C14H20N6O5S, charge 0, SMILES NC1=NC=NC2=C1N=CN2[C@@H]1O[C@H](CSCC[C@H]([NH3+])C(=O)[O-])[C@@H](O)[C@H]1O
- (R)-reticuline (MNXM1699; chebi:58144), C19H24NO4, charge 1, SMILES COC1=CC2=C(C=C1O)[C@@H](CC1=CC(O)=C(OC)C=C1)[NH+](C)CC2
- S-adenosyl-L-methionine (MNXM1363767; chebi:59789), C15H23N6O5S, charge 1, SMILES C[S+](CC[C@H]([NH3+])C(=O)[O-])C[C@H]1O[C@@H](N2C=NC3=C2N=CN=C3N)[C@H](O)[C@@H]1O
- (R)-norreticuline (MNXM5391; chebi:28658), C18H21NO4, charge 0, SMILES COC1=CC2=C(C=C1O)[C@@H](CC1=CC(O)=C(OC)C=C1)NCC2
EC numbers: 2.1.1; 2.1.1.115 ((RS)-1-benzyl-1,2,3,4-tetrahydroisoquinoline N-methyltransferase)

The same reaction in each source database:
- KEGG R05216 (S-adenosyl-L-methionine:(R)-norreticuline N- methyltransferase): S-Adenosyl-L-methionine + (R)-Norreticuline <=> S-Adenosyl-L-homocysteine + (R)-Reticuline
- MetaCyc RXN-19908: S-adenosyl-L-methionine + (R)-norreticuline => S-adenosyl-L-homocysteine + (R)-reticuline + H+
- ModelSEED rxn03531 (S-Adenosyl-L-methionine:(RS)-1-benzyl-1,2,3,4-tetrahydroisoquinolie N- methyltransferase; N- methyltransferase; R05216; S-Adenosyl-L-methionine:(RS)-1-benzyl-1,2,3,4-tetrahydroisoquinolie): S-Adenosyl-L-methionine + N-Norreticuline = S-Adenosyl-homocysteine + H+ + (R)-Reticuline
